The Role of Bacillithiol in Gram-Positive Firmicutes
The Role of Bacillithiol in Gram-Positive Firmicutes. Pete Chandrangsu, et al. Antioxid Redox Signal. 2018 Feb 20;28(6):445-462. PMC5790435, F2

Biosynthesis pathway of BSH and BSH-dependent detoxification. In the BSH synthesis pathway of Bacillus subtilis, the glycosyltransferase BshA first adds GlcNAc to malate-producing GlcNAc-Mal. Then, the paralog N-deacetylases BshB1 and BshB2 catalyze deacetylation of GlcNAc-Mal, and BshC adds cysteine (presumably in an unidentified activated form) to GlcN-Mal, producing BSH. Detoxification of toxins, xenobiotics, or electrophiles involves their conjugation with BSH by the BSH-S-transferase BstA, generating BS-conjugates that are cleaved by the deacetylase BshB2 (Bca) to CysS-conjugates and GlcN-Mal used for BSH recycling. The CysS-conjugates are exported from the cells as mercapturic acid derivatives. In S. aureus, only one BshB-like enzyme is present that functions both as deacetylase and amidase and is essential for BSH biosynthesis.

Possible Homo sapiens genes, matched automatically to the figure's text: BLNK
